E3 ubiquitin ligase: RAG1 (recombination activating 1)
Species: Homo sapiens
Database: UbiBrowser, known E3 ligase substrates
Description: E3 family: RING

Substrates (4):
- KPNA2 (karyopherin subunit alpha 2): This is the first putative substrate identified for the RAG1 ubiquitin ligase, and to our knowledge it is the first reported case of ubiquitylation of KPNA1; PMID 19118899
- RAG1 (recombination activating 1): Autoubiquitylation of the V(D)J recombinase protein RAG1; PMID 14671314
- KPNA1 (karyopherin subunit alpha 1): PMID 19118899
- H3-4 (H3.4 histone, cluster member): The RING domain of RAG1 ubiquitylates histone H3: a novel activity in chromatin-mediated regulation of V(D)J joining.; PMID 20122409
